Organism: Lactococcus lactis subsp. cremoris SK11
Source: RegPrecise 3
Regulator type: RNA regulatory element
Size: 1 genes in 1 operons
Method: comparative genomics reconstruction; positions are relative to the first gene's start codon

Regulated operons:
Operon alaS
  Element: GATAAAAGTGCTTAT... at -208 (score 31.3)
  alaS (LACR_1887): Alanyl-tRNA synthetase (EC 6.1.1.7)

Regulon: T-box(Ala) regulon
Biological process: Amino acid metabolism
Effector: Ala-tRNA
Regulator family: RF00230
Regulog: T-box(Ala) - Streptococcaceae
